Organism: Homo sapiens
Source: DEPOD

Protein substrates and sites (1):
- CFL1 (cofilin 1): Ser-3 (in vitro and in vivo); PMID 11832213, 14531860

Phosphatase: SSH2 (slingshot protein phosphatase 2)
